Regulated entity: RASGRF1
Type: protein
Organism: Homo sapiens
Identifier: Q13972
Protein name: Ras-specific guanine nucleotide-releasing factor 1

Curated causal relations that act on it:
- PRKACA (cAMP-dependent protein kinase catalytic subunit alpha) up-regulates RASGRF1 by phosphorylation at Ser927 (KEKYRRMsLASAGFP).
  Evidence (PMID 10601308; Homo sapiens, neuron): Phosphorylation of serine 916 of ras-grf1 contributes to the activation of exchange factor activity by muscarinic receptors.
- CHEK2 (Serine/threonine-protein kinase Chk2) down-regulates RASGRF1 by phosphorylation at Ser287 (PITHDDVsSIFLNSE).
  Evidence (PMID 17110335; Homo sapiens): During interphase, cdc25 is inhibited by ser287 phosphorylation (xenopus cdc25;ser 216 in human cdc25c) and this inhibitory phosphorylation is maintained by dna-responsive checkpoints / s287 is targeted by many kinases, including chk1, chk2, ctak-1, pka, p38 and mapkap kinase-2 suggesting that phosphorylation of this site may integrate multiple signaling inputs.
- SRC (Proto-oncogene tyrosine-protein kinase Src) down-regulates the activity of RASGRF1 by phosphorylation.
  Evidence (PMID 24597981; Homo sapiens): These proximal Src kinases could potentially directly or indirectly phosphorylate Rasgrf-1 upon BCR activation and thereby further increase its GEF activity.